TGFBR3 regulates FGF2 signaling

Organism: Homo sapiens
Source: Reactome R-HSA-9839397

This subpathway describes the regulation of FGF2:FGFR1 mediated signaling by the TGFBR3 receptor complex. TGFBR3 have binding affinity for FGF2 (Andres et al., 1992) and in presence of GIPC, FGF2/TGFBR3/GPIC enhances FGF2 signaling (Knelson et al.,2013).
Evidence (PubMed): 24216509, 1556106

Part of: Signaling by TGFBR3

Steps in order:

Reaction 1: TGFBR3 binding to FGF2
Reaction: FGF2(143-288) [extracellular region] + TGFBR3_mem [plasma membrane] -> FGF2:TGFBR3 [plasma membrane]
TGFBR3 (Betaglycan) bind bFGF via its heparan sulphate chains(GAGs) and form ternary complexes with FGFs and FGF receptors in neuronal development (Andrea et al. 1992 and Knelson et al, 2013)
Where:
  FGF2:TGFBR3 = complex of FGF2(143-288), TGFBR3_mem
Evidence (PubMed): 24216509, 1556106
Follows, from another pathway: TGFBR3 translocation to plasma membrane (in TGFBR3 PTM regulation)
Next: step 2

Reaction 2: FGF2:TGFBR3 binding to GIPC1
Reaction: FGF2:TGFBR3 [plasma membrane] + GIPC1 [cytoplasm] -> FGF2:TGFBR3:GIPC1 [plasma membrane]
GIPC1 binding to FGF2:TGFBR3 is essential for the FGF2 medaited neuronal differentiation (Knelson et al., 2013). Site-directed mutagenesis in epicardial cells (Sanchez et al, 2011) show the important of GIPC1 and TGFBR3 in enhancing FGF2:FGFR1 signaling.
Where:
  FGF2:TGFBR3:GIPC1 = complex of FGF2:TGFBR3, GIPC1
Evidence (PubMed): 24216509, 21871877

Members (3): FGF2, GIPC1, TGFBR3